Transport in Lactiplantibacillus plantarum (part 1 of 2)
Subsystem of Ankrah2021 - Genome scale metabolic model of Drosophila gut microbe Lactobacillus plantarum (BioModels MODEL2002040006), a genome-scale metabolic model of Lactiplantibacillus plantarum. It holds 167 reactions and 144 genes.

- L-alanyl-L-aspartate [extracellular] + ATP [cytoplasm] + H2O [cytoplasm] → ADP [cytoplasm] + L-alanyl-L-aspartate [cytoplasm] + H+ [cytoplasm] + Phosphate [cytoplasm]. ALAASPabc, encoded by LpDm1_1675 or LpDm1_1677 or LpDm1_1676 or LpDm1_2997 or LpDm1_1679 or LpDm1_1266 or LpDm1_1414 or LpDm1_3019 or LpDm1_2238 or LpDm1_2239.
- L-alanyl-L-glutamine [extracellular] + ATP [cytoplasm] + H2O [cytoplasm] → ADP [cytoplasm] + L-alanyl-L-glutamine [cytoplasm] + H+ [cytoplasm] + Phosphate [cytoplasm]. ALAGLNabc, encoded by LpDm1_1675 or LpDm1_1677 or LpDm1_1676 or LpDm1_3019 or LpDm1_2239 or LpDm1_2238 or LpDm1_1266 or LpDm1_1414 or LpDm1_1679 or LpDm1_2997.
- L-alanyl-L-glutamate [extracellular] + ATP [cytoplasm] + H2O [cytoplasm] → ADP [cytoplasm] + L-alanyl-L-glutamate [cytoplasm] + H+ [cytoplasm] + Phosphate [cytoplasm]. ALAGLUabc, encoded by LpDm1_1675 or LpDm1_1677 or LpDm1_1676 or LpDm1_2238 or LpDm1_3019 or LpDm1_2239 or LpDm1_1266 or LpDm1_1414 or LpDm1_1679 or LpDm1_2997.
- L-alanylglycine [extracellular] + ATP [cytoplasm] + H2O [cytoplasm] → ADP [cytoplasm] + L-alanylglycine [cytoplasm] + H+ [cytoplasm] + Phosphate [cytoplasm]. ALAGLYabc, encoded by LpDm1_1675 or LpDm1_1677 or LpDm1_1676 or LpDm1_1266 or LpDm1_1414 or LpDm1_1679 or LpDm1_2997 or LpDm1_3019 or LpDm1_2238 or LpDm1_2239.
- L-alanyl-L-histidine [extracellular] + ATP [cytoplasm] + H2O [cytoplasm] → ADP [cytoplasm] + L-alanyl-L-histidine [cytoplasm] + H+ [cytoplasm] + Phosphate [cytoplasm]. ALAHISabc, encoded by LpDm1_1675 or LpDm1_1677 or LpDm1_1676 or LpDm1_1414 or LpDm1_1266 or LpDm1_1679 or LpDm1_2997 or LpDm1_2238 or LpDm1_3019 or LpDm1_2239.
- L-alanyl-L-leucine [extracellular] + ATP [cytoplasm] + H2O [cytoplasm] → ADP [cytoplasm] + L-alanyl-L-leucine [cytoplasm] + H+ [cytoplasm] + Phosphate [cytoplasm]. ALALEUabc, encoded by LpDm1_1675 or LpDm1_1677 or LpDm1_1676 or LpDm1_2238 or LpDm1_3019 or LpDm1_2239 or LpDm1_1266 or LpDm1_1414 or LpDm1_1679 or LpDm1_2997.
- L-alanyl-L-threonine [extracellular] + ATP [cytoplasm] + H2O [cytoplasm] → ADP [cytoplasm] + L-alanyl-L-threonine [cytoplasm] + H+ [cytoplasm] + Phosphate [cytoplasm]. ALATHRabc, encoded by LpDm1_1675 or LpDm1_1677 or LpDm1_1676 or LpDm1_1414 or LpDm1_1266 or LpDm1_2997 or LpDm1_1679 or LpDm1_2239 or LpDm1_3019 or LpDm1_2238.
- ATP [cytoplasm] + Cys-Gly [extracellular] + H2O [cytoplasm] → ADP [cytoplasm] + Cys-Gly [cytoplasm] + H+ [cytoplasm] + Phosphate [cytoplasm]. CGLYabc, encoded by LpDm1_1675 or LpDm1_1677 or LpDm1_1676 or LpDm1_3019 or LpDm1_2238 or LpDm1_2239 or LpDm1_2997 or LpDm1_1679 or LpDm1_1266 or LpDm1_1414.
- ATP [cytoplasm] + Glycyl-L-asparagine [extracellular] + H2O [cytoplasm] → ADP [cytoplasm] + Glycyl-L-asparagine [cytoplasm] + H+ [cytoplasm] + Phosphate [cytoplasm]. GLYASNabc, encoded by LpDm1_1675 or LpDm1_1677 or LpDm1_1676 or LpDm1_2997 or LpDm1_1679 or LpDm1_1414 or LpDm1_1266 or LpDm1_3019 or LpDm1_2238 or LpDm1_2239.
- ATP [cytoplasm] + Glycyl-L-aspartate [extracellular] + H2O [cytoplasm] → ADP [cytoplasm] + Glycyl-L-aspartate [cytoplasm] + H+ [cytoplasm] + Phosphate [cytoplasm]. GLYASPabc, encoded by LpDm1_1675 or LpDm1_1677 or LpDm1_1676 or LpDm1_3019 or LpDm1_2238 or LpDm1_2239 or LpDm1_1679 or LpDm1_2997 or LpDm1_1414 or LpDm1_1266.
- ATP [cytoplasm] + Gly-Cys [extracellular] + H2O [cytoplasm] → ADP [cytoplasm] + Gly-Cys [cytoplasm] + H+ [cytoplasm] + Phosphate [cytoplasm]. Gly-Cys ABC transporters, encoded by LpDm1_1675 or LpDm1_1677 or LpDm1_1676 or LpDm1_2239 or LpDm1_3019 or LpDm1_2238 or LpDm1_1266 or LpDm1_1414 or LpDm1_2997 or LpDm1_1679.
- ATP [cytoplasm] + Glycyl-L-glutamine [extracellular] + H2O [cytoplasm] → ADP [cytoplasm] + Glycyl-L-glutamine [cytoplasm] + H+ [cytoplasm] + Phosphate [cytoplasm]. GLYGLNabc, encoded by LpDm1_1675 or LpDm1_1677 or LpDm1_1676 or LpDm1_1414 or LpDm1_1266 or LpDm1_2997 or LpDm1_1679 or LpDm1_2239 or LpDm1_3019 or LpDm1_2238.
- ATP [cytoplasm] + Glycyl-L-glutamate [extracellular] + H2O [cytoplasm] → ADP [cytoplasm] + Glycyl-L-glutamate [cytoplasm] + H+ [cytoplasm] + Phosphate [cytoplasm]. GLYGLUabc, encoded by LpDm1_1675 or LpDm1_1677 or LpDm1_1676 or LpDm1_3019 or LpDm1_2239 or LpDm1_2238 or LpDm1_2997 or LpDm1_1679 or LpDm1_1266 or LpDm1_1414.
- ATP [cytoplasm] + Glycylleucine [extracellular] + H2O [cytoplasm] → ADP [cytoplasm] + Glycylleucine [cytoplasm] + H+ [cytoplasm] + Phosphate [cytoplasm]. Transport of Glycylleucine by the apical PEPT1 amino acid transporters across the brush border cells of the enterocytes of the intestine and renal cells, encoded by LpDm1_1675 or LpDm1_1677 or LpDm1_1676 or LpDm1_2238 or LpDm1_3019 or LpDm1_2239 or LpDm1_1414 or LpDm1_1266 or LpDm1_2997 or LpDm1_1679.
- ATP [cytoplasm] + Glycyl-L-methionine [extracellular] + H2O [cytoplasm] → ADP [cytoplasm] + Glycyl-L-methionine [cytoplasm] + H+ [cytoplasm] + Phosphate [cytoplasm]. GLYMETabc, encoded by LpDm1_1675 or LpDm1_1677 or LpDm1_1676 or LpDm1_1679 or LpDm1_2997 or LpDm1_1266 or LpDm1_1414 or LpDm1_2239 or LpDm1_3019 or LpDm1_2238.
- ATP [cytoplasm] + Glycylphenylalanine [extracellular] + H2O [cytoplasm] → ADP [cytoplasm] + Glycylphenylalanine [cytoplasm] + H+ [cytoplasm] + Phosphate [cytoplasm]. GLYPHEabc, encoded by LpDm1_1675 or LpDm1_1677 or LpDm1_1676 or LpDm1_2997 or LpDm1_1679 or LpDm1_1414 or LpDm1_1266 or LpDm1_3019 or LpDm1_2238 or LpDm1_2239.
- ATP [cytoplasm] + Glycylproline [extracellular] + H2O [cytoplasm] → ADP [cytoplasm] + Glycylproline [cytoplasm] + H+ [cytoplasm] + Phosphate [cytoplasm]. GLYPROabc, encoded by LpDm1_1675 or LpDm1_1677 or LpDm1_1676 or LpDm1_1679 or LpDm1_2997 or LpDm1_1266 or LpDm1_1414 or LpDm1_2239 or LpDm1_3019 or LpDm1_2238.
- ATP [cytoplasm] + Glycyl-L-tyrosine [extracellular] + H2O [cytoplasm] → ADP [cytoplasm] + Glycyl-L-tyrosine [cytoplasm] + H+ [cytoplasm] + Phosphate [cytoplasm]. Gly-Try ABC transporters, encoded by LpDm1_1675 or LpDm1_1677 or LpDm1_1676 or LpDm1_2239 or LpDm1_3019 or LpDm1_2238 or LpDm1_1679 or LpDm1_2997 or LpDm1_1266 or LpDm1_1414.
- ATP [cytoplasm] + H2O [cytoplasm] + L-methionyl-L-alanine [extracellular] → ADP [cytoplasm] + H+ [cytoplasm] + L-methionyl-L-alanine [cytoplasm] + Phosphate [cytoplasm]. METALAabc, encoded by LpDm1_1675 or LpDm1_1677 or LpDm1_1676 or LpDm1_1266 or LpDm1_1414 or LpDm1_2997 or LpDm1_1679 or LpDm1_2239 or LpDm1_3019 or LpDm1_2238.
- L-Alanine [extracellular] + H+ [extracellular] → L-Alanine [cytoplasm] + H+ [cytoplasm]. ALAt2, encoded by non-geneassociatedreaction.
- L-Asparagine [extracellular] + H+ [extracellular] ⇌ L-Asparagine [cytoplasm] + H+ [cytoplasm]. ASNt2, encoded by non-geneassociatedreaction.
- L-Aspartate [extracellular] + H+ [extracellular] → L-Aspartate [cytoplasm] + H+ [cytoplasm]. ASPt2, encoded by non-geneassociatedreaction.
- L-Cysteine [extracellular] + H+ [extracellular] → L-Cysteine [cytoplasm] + H+ [cytoplasm]. CYSt2, no gene assigned.
- H+ [extracellular] + D-Serine [extracellular] ⇌ H+ [cytoplasm] + D-Serine [cytoplasm]. D-serine transport via proton symport, encoded by LpDm1_1992 or LpDm1_2720 or LpDm1_2351.
- ATP [cytoplasm] + L-Glutamine [extracellular] + H2O [cytoplasm] → ADP [cytoplasm] + L-Glutamine [cytoplasm] + H+ [cytoplasm] + Phosphate [cytoplasm]. L-glutamine transport via ABC system (EC 3.6.3.21), encoded by (LpDm1_0798 and LpDm1_0797) or (LpDm1_0464 and LpDm1_0465 and LpDm1_0466) or (LpDm1_0379 and LpDm1_0380) or (LpDm1_1627 and LpDm1_1626 and LpDm1_1625 and LpDm1_1624).
- L-Glutamine [extracellular] + H+ [extracellular] ⇌ L-Glutamine [cytoplasm] + H+ [cytoplasm]. GLNt2, no gene assigned.
- L-Glutamate [extracellular] + H+ [extracellular] ⇌ L-Glutamate [cytoplasm] + H+ [cytoplasm]. GLUt2, encoded by LpDm1_1442.
- Glycine [extracellular] + H+ [extracellular] ⇌ Glycine [cytoplasm] + H+ [cytoplasm]. GLYt2, encoded by LpDm1_1992 or LpDm1_2720 or LpDm1_2351.
- H+ [extracellular] + L-Histidine [cytoplasm] → H+ [cytoplasm] + L-Histidine [extracellular]. HISt3, no gene assigned.
- L-Histidine [cytoplasm] + Histamine [extracellular] ⇌ L-Histidine [extracellular] + Histamine [cytoplasm]. HISTAap, encoded by non-geneassociatedreaction.
- ATP [cytoplasm] + H2O [cytoplasm] + L-Isoleucine [extracellular] → ADP [cytoplasm] + H+ [cytoplasm] + L-Isoleucine [cytoplasm] + Phosphate [cytoplasm]. L-isoleucine transport via ABC system, encoded by LpDm1_2087 and LpDm1_2088 and LpDm1_2089 and LpDm1_2090 and LpDm1_2091.
- H+ [extracellular] + L-Isoleucine [extracellular] → H+ [cytoplasm] + L-Isoleucine [cytoplasm]. ILEt2, encoded by LpDm1_1070 or LpDm1_2286 or LpDm1_1463.
- ATP [cytoplasm] + H2O [cytoplasm] + L-Leucine [extracellular] → ADP [cytoplasm] + H+ [cytoplasm] + L-Leucine [cytoplasm] + Phosphate [cytoplasm]. L-leucine transport via ABC system, encoded by LpDm1_2087 and LpDm1_2088 and LpDm1_2089 and LpDm1_2090 and LpDm1_2091.
- H+ [extracellular] + L-Leucine [extracellular] ⇌ H+ [cytoplasm] + L-Leucine [cytoplasm]. L leucine transport in via proton antiport  vacuolar, encoded by LpDm1_2495 or LpDm1_2286 or LpDm1_1463 or LpDm1_1070.
- H+ [extracellular] + L-Lysine [extracellular] ⇌ H+ [cytoplasm] + L-Lysine [cytoplasm]. L lysine transport in via proton antiport  vacuolar, encoded by LpDm1_0437.
- ATP [cytoplasm] + H2O [cytoplasm] + L-Methionine [extracellular] → ADP [cytoplasm] + H+ [cytoplasm] + L-Methionine [cytoplasm] + Phosphate [cytoplasm]. L-methionine transport via ABC system, encoded by (LpDm1_0504 or LpDm1_2120 or LpDm1_2776) and (LpDm1_0505 or LpDm1_2118 or LpDm1_2777).
- H+ [extracellular] + L-Methionine [extracellular] → H+ [cytoplasm] + L-Methionine [cytoplasm]. METt2, no gene assigned.
- H+ [extracellular] + L-Phenylalanine [extracellular] ⇌ H+ [cytoplasm] + L-Phenylalanine [cytoplasm]. PHEt2, encoded by non-geneassociatedreaction.
- ATP [cytoplasm] + H2O [cytoplasm] + L-Proline [extracellular] → ADP [cytoplasm] + H+ [cytoplasm] + Phosphate [cytoplasm] + L-Proline [cytoplasm]. L-proline transport via ABC system, encoded by LpDm1_0413 or LpDm1_0412.
- H+ [extracellular] + L-Proline [extracellular] ⇌ H+ [cytoplasm] + L-Proline [cytoplasm]. PROt2, encoded by non-geneassociatedreaction.
- H+ [extracellular] + L-Serine [extracellular] ⇌ H+ [cytoplasm] + L-Serine [cytoplasm]. SERt2, encoded by LpDm1_0755.
- H+ [extracellular] + L-Threonine [extracellular] → H+ [cytoplasm] + L-Threonine [cytoplasm]. THRt2, encoded by non-geneassociatedreaction.
- H+ [extracellular] + L-Tryptophan [extracellular] ⇌ H+ [cytoplasm] + L-Tryptophan [cytoplasm]. TRPt2, encoded by non-geneassociatedreaction.
- H+ [extracellular] + L-Tyrosine [extracellular] ⇌ H+ [cytoplasm] + L-Tyrosine [cytoplasm]. TYRt2, encoded by non-geneassociatedreaction.
- ATP [cytoplasm] + H2O [cytoplasm] + L-Valine [extracellular] → ADP [cytoplasm] + H+ [cytoplasm] + Phosphate [cytoplasm] + L-Valine [cytoplasm]. L-valine transport via ABC system, encoded by LpDm1_2087 and LpDm1_2088 and LpDm1_2089 and LpDm1_2090 and LpDm1_2091.
- H+ [extracellular] + L-Valine [extracellular] ⇌ H+ [cytoplasm] + L-Valine [cytoplasm]. VALt2, encoded by LpDm1_2495 or LpDm1_2286 or LpDm1_1463 or LpDm1_1070.
- meso-2,6-Diaminoheptanedioate [cytoplasm] + H+ [extracellular] → meso-2,6-Diaminoheptanedioate [extracellular] + H+ [cytoplasm]. 26DAPMt3, no gene assigned.
- Ammonium [extracellular] ⇌ Ammonium [cytoplasm]. Ammonia reversible transport, encoded by LpDm1_2107.
- H+ [extracellular] + Nitrite [cytoplasm] → H+ [cytoplasm] + Nitrite [extracellular]. Nitrite transport out via proton antiport, encoded by no_DmCS_equivalent.
- ATP [cytoplasm] + H2O [cytoplasm] + Nitrate [extracellular] → ADP [cytoplasm] + H+ [cytoplasm] + Nitrate [cytoplasm] + Phosphate [cytoplasm]. NO3abc, encoded by LpDm1_0299 and LpDm1_0300 and LpDm1_3101.
- Glycine betaine [extracellular] + H+ [extracellular] ⇌ Glycine betaine [cytoplasm] + H+ [cytoplasm]. GLYBt2, encoded by LpDm1_1981.
- ATP [cytoplasm] + H2O [cytoplasm] + Putrescine [extracellular] → ADP [cytoplasm] + H+ [cytoplasm] + Phosphate [cytoplasm] + Putrescine [cytoplasm]. Putrescine transport via ABC system (EC 3.6.3.31), encoded by LpDm1_2140 and LpDm1_2141 and LpDm1_2142 and LpDm1_2143.
- ATP [cytoplasm] + H2O [cytoplasm] + Spermidine [extracellular] → ADP [cytoplasm] + H+ [cytoplasm] + Phosphate [cytoplasm] + Spermidine [cytoplasm]. Spermidine transport via ABC system (EC 3.6.3.31), encoded by LpDm1_2140 and LpDm1_2141 and LpDm1_2142 and LpDm1_2143.
- ATP [cytoplasm] + Choline [extracellular] + H2O [cytoplasm] → ADP [cytoplasm] + Choline [cytoplasm] + H+ [cytoplasm] + Phosphate [cytoplasm]. Choline transport via ABC system, encoded by (LpDm1_0412 and LpDm1_0413) or (LpDm1_2899 and LpDm1_2898 and LpDm1_2897 and LpDm1_2896). choQS;opuABCD
- Choline [extracellular] + H+ [extracellular] ⇌ Choline [cytoplasm] + H+ [cytoplasm]. Choline transport via proton symport, encoded by LpDm1_1981.
- ATP [cytoplasm] + Glycine betaine [extracellular] + H2O [cytoplasm] → ADP [cytoplasm] + Glycine betaine [cytoplasm] + H+ [cytoplasm] + Phosphate [cytoplasm]. Glycine betaine transport via ABC system, encoded by (LpDm1_0412 and LpDm1_0413) or (LpDm1_2899 and LpDm1_2898 and LpDm1_2897 and LpDm1_2896). choQS;opuABCD
- L-2-hydroxyisocaproate [cytoplasm] + H+ [cytoplasm] ⇌ L-2-hydroxyisocaproate [extracellular] + H+ [extracellular]. 2hxict6, encoded by non-geneassociatedreaction.
- 2-Methylbutanal [cytoplasm] ⇌ 2-Methylbutanal [extracellular]. 2MBALt, encoded by non-geneassociatedreaction.
- 2-methyl butanoic acid [cytoplasm] + H+ [cytoplasm] ⇌ 2-methyl butanoic acid [extracellular] + H+ [extracellular]. 2 methylbutanoic acid transport H symport, encoded by non-geneassociatedreaction.
- 2-methylbutanol [cytoplasm] ⇌ 2-methylbutanol [extracellular]. 2MBOLt, encoded by non-geneassociatedreaction.
- 2-methylpropanal [cytoplasm] ⇌ 2-methylpropanal [extracellular]. 2MPALt, encoded by non-geneassociatedreaction.
- 2-methylpropanoic acid [cytoplasm] + H+ [cytoplasm] ⇌ 2-methylpropanoic acid [extracellular] + H+ [extracellular]. 2 methylpropanoic acid transport H symport, encoded by non-geneassociatedreaction.
- 2-methylpropanol [cytoplasm] ⇌ 2-methylpropanol [extracellular]. 2MPOLt, encoded by non-geneassociatedreaction.
- 3-methylbutanal [cytoplasm] ⇌ 3-methylbutanal [extracellular]. 3 methylbutanal transport, encoded by non-geneassociatedreaction.
- 3-methylbutanoic acid [cytoplasm] + H+ [cytoplasm] ⇌ 3-methylbutanoic acid [extracellular] + H+ [extracellular]. 3 methylbutanoic acid transport H symport, encoded by non-geneassociatedreaction.
- 3-methylbutanol [cytoplasm] ⇌ 3-methylbutanol [extracellular]. 3MBOLt, encoded by non-geneassociatedreaction.
- Acetaldehyde [extracellular] ⇌ Acetaldehyde [cytoplasm]. Acetaldehyde reversible transport, encoded by non-geneassociatedreaction.
- N-Acetyl-D-galactosamine [extracellular] + Phosphoenolpyruvate [cytoplasm] → N-acetylgalactosamine 6-phosphate [cytoplasm] + Pyruvate [cytoplasm]. N acetylgalactosamine PTS, no gene assigned. EII_acgal;hpr;ptsI
- H+ [extracellular] + Pyruvate [extracellular] ⇌ H+ [cytoplasm] + Pyruvate [cytoplasm]. Pyruvate transport in via proton symport, encoded by non-geneassociatedreaction.
- N-Acetyl-D-glucosamine [extracellular] + Phosphoenolpyruvate [cytoplasm] → N-Acetyl-D-glucosamine 6-phosphate [cytoplasm] + Pyruvate [cytoplasm]. N-Acetyl-D-glucosamine transport via PEP:Pyr PTS, encoded by (LpDm1_1108 and LpDm1_1289 and LpDm1_1290) or (LpDm1_2078 and LpDm1_1289 and LpDm1_1290).
- Acetate [extracellular] + H+ [extracellular] ⇌ Acetate [cytoplasm] + H+ [cytoplasm]. ACt6, encoded by non-geneassociatedreaction.